Causal activity model. Organism: Homo sapiens.

1. alpha1-adrenergic receptor activity, enabled by ADRA1B [GO_REF:0000024]
   input: GNAQ [PMID 37563160]
   occurs in: plasma membrane [PMID 24567387]
   part of: phospholipase C-activating G protein-coupled receptor signaling pathway (part of positive regulation of cardiac muscle hypertrophy) [PMID 37563160]
   small-molecule activator (+): (R)-noradrenaline(1+)
   directly positively regulates (+) step 2 (GNAQ G protein activity)

2. G protein activity, enabled by GNAQ [PMID 37991948]
   occurs in: plasma membrane [PMID 19001095]
   part of: phospholipase C-activating G protein-coupled receptor signaling pathway [PMID 37991948]
   directly positively regulates (+) step 3 (PLCB3 phosphatidylinositol-4,5-bisphosphate phospholipase C activity)

3. phosphatidylinositol-4,5-bisphosphate phospholipase C activity, enabled by PLCB3 [PMID 9188725]
   occurs in: cytoplasm [PMID 29122926]
   output: 1,2-diacyl-sn-glycerol [PMID 9188725]; 1D-myo-inositol 1,4,5-trisphosphate(6-) [PMID 9188725]
   part of: phospholipase C-activating G protein-coupled receptor signaling pathway [PMID 20966218]

Gene products: ADRA1B, GNAQ, PLCB3

Model: Signaling by noradrenaline mediated by ADRA1B receptor via G-alpha-q (phospholipase c-activating, IP3, DAG)_Cardiac hypertrophy (Human)